Putrescine degradation in Shigella boydii serotype 4 (strain Sb227)

Class: Amine and polyamine degradation

Sub-pathway: 4-aminobutanal from putrescine (transaminase route)
Step 1 of 1: Putrescine aminotransferase, gene patA (SBO_2932), UniProt Q31WW1, EC 2.6.1.82, 2.6.1.29
  an alkane-alpha,omega-diamine + 2-oxoglutarate => an omega-aminoaldehyde + L-glutamate [RHEA:18217]
  putrescine + 2-oxoglutarate => 1-pyrroline + L-glutamate + H2O [RHEA:12268]
  cadaverine + 2-oxoglutarate => 5-aminopentanal + L-glutamate [RHEA:61624]
  Cofactors: pyridoxal 5'-phosphate
  Function: Catalyzes the aminotransferase reaction from putrescine to 2-oxoglutarate, leading to glutamate and 4-aminobutanal, which spontaneously cyclizes to form 1-pyrroline. This is the first step in one of two pathways for putrescine degradation, where putrescine is converted into 4-aminobutanoate (gamma-aminobutyrate or GABA) via 4-aminobutanal. Also functions as a cadaverine transaminase in a a L-lysine degradation pathway to succinate that proceeds via cadaverine, glutarate and L-2-hydroxyglutarate.
  Evidence for the pathway: by sequence model
